BIOPROSTHETIC HEART VALVES OF THE FUTURE
BIOPROSTHETIC HEART VALVES OF THE FUTURE. Rizwan A. Manji, et al. Xenotransplantation. ;21(1):1-10. PMC4890621, F2

Figure 2 depicts various immunological, coagulative/thrombogenic, and fixative (glutaraldehyde)-related injuries that can affect a porcine GBHV, leading to calcification and failure of the graft. Genetic engineering of pigs may reduce or prevent the above-mentioned injuries. Several groups have reported multiple genetic modifications of the pig, such as GTKO.hCD46.hCD55.hTBM, GTKO.hCD46.CIITA-DN, GTKO.NeuGC-KO, or GTKO.hCD55.hCD39.A20 = tumor necrosis factor-alpha-induced protein 3; CIITA-DN = MHC class II transactivator-knockdown; CRP = complement regulatory proteins; EC = endothelial cell; ELAM-1 = endothelial-leukocyte adhesion molecule-1; GBHV = glutaraldehyde-fixed bioprosthetic heart valve; GTKO = α1,3-galactosyltransferase gene-knockout; h = human; HO-1 = hemeoxygenease-1; ICAM = intercellular adhesion molecule; NeuGc-KO = N-glycolylneuraminic acid gene-knockout; p = porcine TBM = thrombomodulin’; TFPI = tissue factor pathway inhibitor; vWF = von Willebrand factor.

Automatic matches of the figure's words to Homo sapiens gene names (unchecked): CRP, PIGS, ICAM2, ICAM1, CD34, CD44
